# UDP-glucuronosyltransferase 2A3 (UGT2A3, UniProt Q6UWM9)

Organism: Homo sapiens
EC: 2.4.1.17

## Function
UDP-glucuronosyltransferases catalyze phase II biotransformation reactions in which lipophilic substrates are conjugated with glucuronic acid to increase water solubility and enhance excretion. They are of major importance in the conjugation and subsequent elimination of potentially toxic xenobiotics and endogenous compounds (By similarity).